ALE1 (SGD:S000005701)
GO-CAM causal activity model. Organism: Saccharomyces cerevisiae S288C.

Annotated activities:
- ALE1 has 1-acylglycerol-3-phosphate O-acyltransferase activity [genetic interaction: PMID 17675291]
- ALE1 has 1-acylglycerophosphocholine O-acyltransferase activity [mutant phenotype: PMID 17951629]
- ALE1 has acyltransferase activity, transferring groups other than amino-acyl groups [direct assay: PMID 17890783]
- ALE1 has lysophosphatidylethanolamine acyltransferase activity; occurs in mitochondria-associated endoplasmic reticulum membrane contact site; part of phosphatidylethanolamine biosynthetic process [direct assay, mutant phenotype: PMID 17652094]
- ALE1 acts in glycerophospholipid biosynthetic process [mutant phenotype: PMID 17890783]
- ALE1 acts causally upstream of or within phosphatidylcholine acyl-chain remodeling [mutant phenotype: PMID 39730635]
Other statements:
- ALE1 (located in endoplasmic reticulum) [high throughput direct assay: PMID 26928762]
- ALE1 (located in mitochondria-associated endoplasmic reticulum membrane contact site) [direct assay: PMID 38297966]